Curated lipid reactions of one Mus musculus enzyme (SwissLipids):

- sphing-4-enine + hexadecanoyl-CoA => CoA + H+ + N-(hexadecanoyl)-sphing-4-enine [RHEA:36688]
- sphing-4-enine + octadecanoyl-CoA => CoA + H+ + N-(octadecanoyl)-sphing-4-enine [RHEA:36692]
- octadecasphing-4-enine + eicosanoyl-CoA => N-(eicosanoyl)-sphing-4-enine + CoA + H+ [RHEA:45285]

The entry described above is Fam57b (Ceramide synthase, Q7TNV1, 3), Mus musculus.